5-Methylcytosine-DNA (cpd22153) in ModelSEED biochemistry

formula C10H13N3O10P2R2, charge -2; SMILES *OP(=O)([O-])OC[C@H]1O[C@@H](n2cc(C)c(N)nc2=O)C[C@@H]1OP(=O)([O-])O*

Synonyms: a 5-methylcytosine in DNA; a DNA 5-methylcytosine

MetaCyc 5-Methylcytosine-DNA

Formed in:
- S-Adenosyl-L-methionine + DNA-Cytosines <=> S-Adenosyl-homocysteine + H+ + 5-Methylcytosine-DNA (rxn19631, EC 2.1.1.37)
- S-Adenosyl-L-methionine + DNA <=> S-Adenosyl-homocysteine + 5-Methylcytosine-DNA (rxn27832, EC 2.1.1.37)
Consumed in:
- O2 + 2-Oxoglutarate + 5-Methylcytosine-DNA <=> CO2 + Succinate + DNA-Hydroxymethyl-cytosines (rxn58410)